Cadmium
Crassostrea virginica, Comparative Toxicogenomics Database, MeSH D002104

Cadmium results in increased expression of mRNA:
- MT1A, MT2 (PMID 15096209)

Cadmium results in decreased activity of protein:
- ACO2 (PMID 17170147)

Cadmium results in decreased expression of mRNA:
- EGLN1 (PMID 21106446)
